butane
Homo sapiens, Comparative Toxicogenomics Database, MeSH C046888

Butane results in increased expression of mRNA:
- BAX (PMID 33064461)

Butane results in decreased expression of mRNA:
- FN1 (PMID 33064461)
